Organism: Mus musculus

Receptors in cell-cell communication lists:
1. Ccr10 (C-C chemokine receptor type 10): listed by CellChatDB v2, CellTalkDB, ConnectomeDB2025, LIANA mouse consensus; CCL signalling; secreted signaling; KEGG: mmu04060; inferred from the human pair; PMID 11821900, 10725696, 10725697
2. Ccr2 (C-C chemokine receptor type 2): listed by CellChatDB v2, LIANA mouse consensus; CCL signalling; secreted signaling; KEGG: mmu04060
3. Ccr3 (Probable C-C chemokine receptor type 3): listed by CellChatDB v2, LIANA mouse consensus; CCL signalling; secreted signaling; KEGG: mmu04060
4. Ackr2 (Atypical chemokine receptor 2): listed by LIANA mouse consensus
5. Adra2a (Alpha-2A adrenergic receptor): listed by LIANA mouse consensus
6. Grm7 (Metabotropic glutamate receptor 7): listed by LIANA mouse consensus
7. Mtnr1a (Melatonin receptor type 1A): listed by LIANA mouse consensus

Ligand: Ccl27b